Relations of Homo sapiens SCAF1 in Comparative Toxicogenomics Database, through Pathway Commons
Gene-to-gene relations here were derived automatically, often by joining two papers through a shared chemical. They need not mean that one gene acts on the other.

SCAF1 has its expression controlled by INS [PMID 28628672]; PPARA [PMID 19710929].
SCAF1 has its state changed by OGA.
SCAF1 is affected by 3-isobutyl-1-methyl-7H-xanthine [PMID 28628672]; Arsenic Trioxide [PMID 22521957]; CGP 52608 [PMID 28238834]; FR900359 [PMID 37730182]; N(alpha)-methyl-L-tryptophan [PMID 31054353]; Resveratrol [PMID 23557933]; aristolochic acid A [PMID 33212167]; atrazine [PMID 22378314]; bis(2-chloroethyl) sulfide [PMID 19845377]; bisphenol A [PMID 31601247]; bisphenol F [PMID 28628672]; caffeine [PMID 35688186]; cisplatin [PMID 27392435]; coumarin [PMID 35688186]; dexamethasone [PMID 28628672]; dicrotophos [PMID 28302478]; doxorubicin [PMID 29803840]; enzyme inhibitor [PMID 23301498]; fulvestrant [PMID 31601247]; hexadecanoic acid [PMID 28073184]; indometacin [PMID 28628672]; ivermectin [PMID 32959892]; ozone [PMID 35430440]; pirinixic acid [PMID 19710929]; ribonucleotide.
SCAF1 is affected by trichostatin A [PMID 28542535]; urethane [PMID 28818685].
SCAF1 is in a complex with RORA.